MNXR144154: arachidonate 5-lipoxygenase

Reaction: (5S)-hydroperoxy-(18R)-hydroxy-(6E,8Z,11Z,14Z,16E)-eicosapentaenoate = (18R)-hydroxy-(5Z,8Z,11Z,14Z,16E)-eicosapentaenoate + O2
Mass and charge balanced.
EC numbers: 1.13.11.34 (arachidonate 5-lipoxygenase)

The same reaction in each source database:
- MetaCyc RXN66-495: 18(R)-HEPE + dioxygen => (5S,18R)-18-hydroxy-5-hydroperoxyicosapentaenoate
- Rhea 51968: (18R)-hydroxy-(5Z,8Z,11Z,14Z,16E)-eicosapentaenoate + O2 = (5S)-hydroperoxy-(18R)-hydroxy-(6E,8Z,11Z,14Z,16E)-eicosapentaenoate
- ModelSEED rxn43088: O2 + 18R-HEPE = 5S-Hydroperoxy-18R-HEPE
